Organism: Homo sapiens

Complexes listed under this subunit:
- [this subunit] x2, TBK1 x2 [PDB; PDB:5ep6]
- TBKBP1, TANK, [this subunit] [KEGG-MEDICUS]
- TAX1BP1 x2, [this subunit] x2 [PDB; PDB:5z7g]
- CALCOCO2 x2, [this subunit] x2 [PDB, hu.MAP2; PDB:5z7l]
- TBK1-IKKepsilon-NAP1 complex: IKBKE, [this subunit], TBK1 [ComplexPortal; PMID 14755292, 17142768, 21931631, 23395801]

Subunit: AZI2